Organism: Homo sapiens
Source: CollecTRI
Content: signed transcription factor to target gene interactions collected from curated and text-mined resources

Activated targets (2):
- COL1A1 (collagen type I alpha 1 chain): TRRUST; PMID 22049076
- TAGLN (transgelin): TRRUST; PMID 14970199

Targets with no sign in the literature, counted as activated by default (2):
- SCAI (suppressor of cancer cell invasion): TRRUST; PMID 19625774
- SRF (serum response factor): TRRUST; PMID 14565952

Transcription factor: MRTFA (myocardin related transcription factor A)
